Possible Homo sapiens genes, matched automatically to the figure's text: AANAT, DDC, ASMT, MAOB, AOX1
Possible Mus musculus genes, matched automatically to the figure's text: Aanat, Ddc, Asmt, Maob, Aox1

Caption: The intestinal microecological mechanism of diarrhea caused by Folium sennae extracts. According to the metabolic pathway of tryptophan enriched by KEGG in diarrhea caused by Folium sennae, we found that the Folium sennae extracts (Active Ingredients) can intervene MAOs by influencing CYPs. The metabolism of tryptophan by intestinal epithelial cells and its derivatives (Tryptophan metabolites) can alter intestinal bacterial characteristicthe, which leads to diarrhea
Paper: Role of tryptophan-metabolizing microbiota in mice diarrhea caused by Folium sennae extracts. Chenyang Zhang, et al. BMC Microbiol. 2020;20:185. PMC7325056, F10
Pathway figure: Intestinal microecological mechanism of diarrhea caused by Folium sennae extracts
